Reaction: 5-L-glutamyl amino acid + Peptide = Amino acid + (5-L-Glutamyl)-peptide
Not balanced or not checked.

The same reaction in each source database:
- ModelSEED: Amino acid + (5-L-Glutamyl)-peptide = Peptide + 5-L-Glutamyl amino acid

Names: (5-L-glutamyl)-peptide:amino-acid 5-glutamyltransferase; R04159; gamma-glutamyltransferase
EC numbers: 2.3.2.2 (gamma-glutamyltransferase)
Source identifiers: ModelSEED rxn06608
MetaNetX MNXR148574
